Organism: Homo sapiens
Source: UniProt family, family

Members (7):
1. NUTM1, NUTM2A, NUTM2B, NUTM2D, NUTM2E, NUTM2F, NUTM2G

Category: NUT